Organism: Mus musculus
Source: miRTarBase
Content: experimentally tested microRNA to target interactions; genes are those of the organism named

Weak evidence from HITS-CLIP聽, PMID 24038734 (2):
- Map1b (microtubule-associated protein 1B)
- Timp3 (tissue inhibitor of metalloproteinase 3)

microRNA: hsa-miR-3158-5p
